PDCD6 (programmed cell death 6)
Signalling relations curated in SPIKE. Organism: Homo sapiens.

Interacts with: HEBP2 (IP) [PMID 16189514]; CPNE1 (IP) [PMID 16189514]; YWHAZ [PMID 15161933]; CPNE4 (IP) [PMID 16189514]; FAS (IP) [PMID 16189514]; PEF1 (Y2H) [PMID 17145710]; ANXA11 (IP) [PMID 16189514]; GRB2 (Y2H) [PMID 17145710]; MAPK1IP1L (IP) [PMID 16189514]; SH3KBP1 (IP) [PMID 16189514]; H2AX (IP) [PMID 20000738]; PDCD6IP (IP) [PMID 16189514]; PDCD6 (Y2H) [PMID 16189514]; PDCD6 (Y2H) [PMID 16189514]; CFTR (Y2H) [PMID 17145710]